Pathway figure: Active biosynthetic pathways of neurosteroid formation in the brain of adult zebrafish (Reproduced from Diotel et al.,  with the kind permission of John Wiley & Sons Ltd.)
Paper: The Brain of Teleost Fish, a Source, and a Target of Sexual Steroids. Nicolas Diotel, et al. Front Neurosci. 2011;5:137. PMC3242406, Figure 2
Text mining of the figure suggests these Homo sapiens genes: CYP11A1, DHRS9, MAT1A, CYP17A1

Caption: Active biosynthetic pathways of neurosteroid formation in the brain of adult zebrafish (Reproduced from Diotel et al., with the kind permission of John Wiley & Sons Ltd.). Cyp11a1 (P450scc), cytochrome P450 side-chain cleavage; Cyp17, cytochrome P450 17a-hydroxylase/C17, 20-lyase; Cyp19a1b, brain aromatase; 3α-HSD, 3α-hydroxysteroid dehydrogenase; 3β-HSD, 3β-hydroxysteroid dehydrogenase D5–D4 isomerase; 3β-diol, 5α-androstane-3β, 17β-diol; 5α-R, 5α-reductase; 17β-HSD, 17β-hydroxysteroid dehydrogenase. Full line arrows show active steroidogenic biosynthetic pathway in the brain of adult zebrafish. Dashed line arrow show undetermined steroidogenic biosynthetic pathway.
